iUTI89_1310: Glutamate Metabolism
Organism: Escherichia coli UTI89
6 reactions and 9 genes.

- L-Glutamine + H2O → L-Glutamate + Ammonium in the periplasm. Glutaminase (EC 6.3.5.2, 4.3.3.6, 6.3.5.5, 1.4.7.1, 6.3.5.4, 3.5.1.2, 6.3.4.2, 1.4.1.13, 3.5.1.38), encoded by ansB.
- ATP + L-Glutamate + Ammonium → ADP + L-Glutamine + H+ + Phosphate in the cytosol. Glutamine synthetase (EC 6.3.1.2), encoded by glnA.
- L-Glutamine + H2O → L-Glutamate + Ammonium in the cytosol. Glutaminase (EC 6.3.5.2, 4.3.3.6, 6.3.5.5, 1.4.7.1, 6.3.5.4, 3.5.1.2, 6.3.4.2, 1.4.1.13, 3.5.1.38), encoded by pabB or ybaS or yneH.
- L-Glutamate + H+ → 4-Aminobutanoate + CO2 in the cytosol. Glutamate Decarboxylase (EC 4.1.1.15), encoded by gadB.
- L-Glutamate + H2O + Nicotinamide adenine dinucleotide phosphate ⇌ 2-Oxoglutarate + H+ + Nicotinamide adenine dinucleotide phosphate - reduced + Ammonium in the cytosol. Glutamate dehydrogenase (NADP) (EC 1.4.1.13, 1.4.1.3, 1.4.1.4), encoded by gdhA.
- 2-Oxoglutarate + L-Glutamine + H+ + Nicotinamide adenine dinucleotide phosphate - reduced → 2 L-Glutamate + Nicotinamide adenine dinucleotide phosphate in the cytosol. Glutamate synthase (NADPH) (EC 1.4.1.13), encoded by gltB and gltD.